Organism: Homo sapiens
Category: Metabolite Pathway / Metabolic

Summary
Demecarium is a drug that is not metabolized by the human body as determined by current research and biotransformer analysis. Demecarium passes through the liver and is then excreted from the body mainly through the kidney.

Proteins
Solute carrier organic anion transporter family member 1B1 (SLCO1B1, Q9Y6L6)

Compounds and other labels in the diagram
Demecarium; Liver

References
PMID 29126136, PMID 10358072, PMID 10601278, PMID 10644574

Pathway: Demecarium Drug Metabolism (SMP0130819, PW132487)